Subunit: HDAC3
Organism: Homo sapiens

Complexes listed under this subunit:
DTNBP1(1A)-HDAC3 complex: HDAC3, DTNBP1 [CORUM; PMID 25196196]
AJUBA-GFI1-HDAC3 complex: HDAC3, AJUBA, GFI1 [CORUM; PMID 18805794]
ANCO1-HDAC3  complex: HDAC3, ANKRD11 [CORUM, Compleat; PMID 15184363]
AKT1-APPL1-HDAC3 complex, induced by IGF-1: HDAC3, AKT1, APPL1 [CORUM; PMID 29523594]